IPMK’s lipid kinase, inositol kinase, and kinase-independent function in the cells
From Obscurity to Prominence: IPMK’s Expanding Role in Cellular Signaling, Physiology, and Disease. Subrata H. Mishra, et al. Biomolecules. 2025 Sep;15(9). PMC12467090, F3

IPMK’s lipid kinase, inositol kinase, and kinase-independent function in the cells. (A) IPMK displays several regulatory functions in various cellular pathways using its lipid kinase, inositol kinase, and kinase-independent activities. (B) IPMK’s lipid kinase activity influences the following pathways and cellular processes: (i) migration [34,53,54,56,57], (ii) proliferation [34,58], (iii) DNA repair [17,59,60], (iv) genotoxic stress [61], (v) transcriptional activation [21], and (vi) metabolism [58]. (i) In migration, IPMK generates PIP3, which aids in PDK1 membrane localization and facilitates migration [34]. (ii) In proliferation, IPMK generates PIP3, which activates AKT and leads to proliferation [34,58]. (iii) In DNA repair, IPMK generates PIP3, which facilitates actin polymerization in the nucleus, leading to the recruitment of proteins essential for DNA repair [17,59,60]. (iv) Genotoxic stress leads to the conversion of p53-PIP2 to p53-PIP3 by IPMK, which recruits AKT, mTORC2, and PDK1, leading to AKT phosphorylation and activation. The activation of AKT suppresses apoptosis [61]. (v) In transcriptional activation, SF-1 binds IPMK-generated PIP3, which is essential for SF-1 activation as a transcription factor [21]. (vi) In metabolism, free fatty acids (FFAs) decrease IPMK protein levels, leading to a decrease in PIP3 and lowering AKT activation. This decrease in AKT activation leads to insulin resistance [58]. (C) IPMK’s inositol kinase activity influences the following pathways and cellular processes: (i) chromatin remodeling [19,20], (ii) mRNA export [62,63], (iii) mRNA transcription [22,46], and (iv) necroptosis [45,50]. (i) In chromatin remodeling, InsP4 and/or InsP5 generated by IPMK bind to the SWI/SNF and INO80 chromatin remodeling complexes, recruiting them to the promoter sites of yeast PHO5 and PHO8 genes, inducing their transcription [19,20]. (ii) In mRNA export and translation, InsP5 generated by IPMK is converted to InsP6 by IPPK. InsP6 binds to Gle1, which allows it to activate the ATPase activity of Dbp5, a protein essential for mRNA nuclear export [62,63]. (iii) In mRNA transcription, IPMK-generated InsP4 activates Arg-MCM1 transcription factor in yeast, regulating genes involved in cell cycle and cell type specificity [22,46] (iv) In necroptosis, InsP5 generated by IPMK is converted to InsP6 by IPPK. InsP6 then binds to MLKL, which activates the necroptotic pathway [50]. (D) IPMK’s kinase-independent activity influences the following pathways and cellular processes: (i) autophagy [14,64,65,66], (ii) mTORC1 activation [23,67,68,69], (iii) NF-kB activation [29], (iv) p53 activation [48], and (v) AMPK activation [30]. (i) In autophagy, IPMK, ULK, and AMPK form a complex that leads to AMPK phosphorylation and the activation of the autophagic signal [14,64,65,66]. In the nucleus, IPMK phosphorylates AMPK, which leads to the activation of SIRT1 and the subsequent transcription of autophagy regulatory genes. miR-23b can also bind to IPMK mRNA transcript, suppressing its expression and leading to the inhibition of autophagy. (ii) In mTORC1 activation [23,67,69], IPMK stabilizes the mTORC1 complex by binding to raptor and mTOR complex proteins, which leads to the facilitation of amino acid sensing. (iii) In NF-kB activation [29], IPMK binds to TRAF6, stabilizing it and leading to the activation of NF-kB. (iv) In p53 activation [48], IPMK binds to p300, which leads to the acetylation of p53 and its subsequent DNA recruitment. (v) In AMPK activation [30], IPMK binds AMPK and LKB1, leading to the phosphorylation and activation of AMPK

Automatic matches of the figure's words to Homo sapiens gene names (unchecked): IPMK, PDK1, INO80, IPPK, GLE1, MLKL, SIRT1, RAD51, TRAF6
